Pathway figure: Integrating physiological regulation with stem cell and tissue homeostasis
Paper: Integrating physiological regulation with stem cell and tissue homeostasis. Daisuke Nakada, et al. Neuron. ;70(4):703-718. PMC4521627, Figure 3
Possible Homo sapiens genes, matched automatically to the figure's text: PTEN, VHL, BMI1, PRDM16

Caption: Various growth factors activate PI-3kinase through their receptors, leading to activation of Akt (). Akt activation leads to mTORC1 activation, which promotes protein translation and lipid synthesis. The Lkb1-AMPK pathway becomes activated upon energy stress and inhibits the mTORC1 pathway by activating TSC (). Akt also negatively regulates FoxO transcription factor function. FoxO transcription factors promote the expression of enzymes that detoxify ROS (). Other transcriptional/epigenetic regulators, such as Bmi1 and Prdm16, also regulate oxidative stress and mitochondrial function. HIF transcription factors are stabilized in hypoxia by the inhibition of von Hippel Lindau (VHL)-mediated degradation. HIF promotes glucose uptake and glycolysis to adapt to hypoxia. Red ovals indicate tumor suppressors, green ovals indicate proto-oncogenes, and yellow ovals indicate proteins whose role in tumorigenesis is not clear.
